SEC61A2 (Homo sapiens): relations recorded in Comparative Toxicogenomics Database
This database curates links between chemicals and genes. Its gene-to-gene pairs are inferred by rule, often only because both genes are linked to the same chemical, so the cited papers may not show a direct effect.

SEC61A2 has its expression controlled by NOG [PMID 27188386].
SEC61A2 is affected by N(alpha)-methyl-L-tryptophan [PMID 31054353]; bisphenol A [PMID 31601247]; cadmium atom [PMID 35301059]; carbamazepine [PMID 25979313]; copper(II) oxide [PMID 22077320]; dorsomorphin [PMID 27188386]; doxorubicin [PMID 29803840]; methyl methanesulfonate [PMID 23649840]; methylmercury chloride [PMID 28001369]; paracetamol [PMID 21420995, 22230336]; testosterone [PMID 33359661]; trichostatin A [PMID 28542535]; valproic acid [PMID 21427059, 23179753, 25979313, 26272509, 27188386, 28001369].